Selenocysteinyl-tRNA(Sec) biosynthesis in Acinetobacter baumannii (strain AB307-0294)

Class: Aminoacyl-tRNA biosynthesis

Sub-pathway: L-seryl-tRNA(Sec) from L-serine and tRNA(Sec)
Step 1 of 1: Serine--tRNA ligase, gene serS (ABBFA_000741), UniProt B7GXI2, EC 6.1.1.11
  tRNA(Ser) + L-serine + ATP = L-seryl-tRNA(Ser) + AMP + diphosphate + H(+) [RHEA:12292]
  tRNA(Sec) + L-serine + ATP = L-seryl-tRNA(Sec) + AMP + diphosphate + H(+) [RHEA:42580]
  Location: Cytoplasm
  Function: Catalyzes the attachment of serine to tRNA(Ser). Is also able to aminoacylate tRNA(Sec) with serine, to form the misacylated tRNA L-seryl-tRNA(Sec), which will be further converted into selenocysteinyl-tRNA(Sec).
  Evidence for the pathway: by sequence model
